L-threonine biosynthesis in Janthinobacterium sp. (strain Marseille) (Minibacterium massiliensis)

Class: Amino-acid biosynthesis

Sub-pathway: L-threonine from L-aspartate
Step 4 of 5: Homoserine kinase, gene thrB (mma_0321), UniProt A6SUR4, EC 2.7.1.39
  L-homoserine + ATP = O-phospho-L-homoserine + ADP + H(+) [RHEA:13985]
  Evidence for the pathway: by sequence model
